TEKT2
Organism: Homo sapiens
Identifier: Q9UIF3
Protein name: Tektin-2

Regulation collected from pathway and interaction resources:
- FOXJ1 (Forkhead box protein J1) induces transcription of TEKT2 [SIGNOR; PMID 23822649]
- HIF1A (Hypoxia-inducible factor 1-alpha) regulates transcription of TEKT2 [HTRIdb; PMID 19828020]

Intercellular roles and location: intracellular